# Suprofen (JAN/USP/INN)
KEGG drug D00452
Also called: Profenal (TN)

## Properties
- Formula: C14H12O3S
- Exact mass: 260.0507
- Mol weight: 260.31

## Efficacy
- Analgesic, Anti-inflammatory

## Metabolism
- Enzyme: CYP2C9

## Class
- Anti-inflammatory
- DG01504  Nonsteroidal anti-inflammatory drug (NSAID)
- DG01908  Anti-inflammatory drug, propionic acid derivative
- Dermatological agent
- DG03243  Atopic dermatitis agent
- Metabolizing enzyme substrate
- DG01642  CYP2C9 substrate

## Classification
- Anatomical Therapeutic Chemical (ATC) classification > M MUSCULO-SKELETAL SYSTEM > M01 ANTIINFLAMMATORY AND ANTIRHEUMATIC PRODUCTS > M01A ANTIINFLAMMATORY AND ANTIRHEUMATIC PRODUCTS, NON-STEROIDS > M01AE Propionic acid derivatives > M01AE07 Suprofen
- Drug groups > Anti-inflammatory > DG01504  Nonsteroidal anti-inflammatory drug (NSAID) > DG01908  Anti-inflammatory drug, propionic acid derivative
- Drug groups > Dermatological agent > DG03243  Atopic dermatitis agent
- Drug groups > Metabolizing enzyme substrate > DG01642  CYP2C9 substrate
- Drug metabolizing enzymes and transporters [br08309.html] > Drug metabolizing enzymes

## Comment
- Propionic acid derivative
- Same as: C07320
- ATC code: M01AE07

## Cross-references
- CAS: 40828-46-4
- PubChem: 7847518
- ChEBI: 9362
- LigandBox: D00452
- J-GLOBAL: J16.410K
